Participants:
- (7Z)-hexadecenoyl-CoA [(7Z)-hexadecenoyl-CoA(4−)]: CHEBI:87698; formula C37H60N7O17P3S, charge -4; SMILES CCCCCCCC/C=C\CCCCCC(=O)SCCNC(=O)CCNC(=O)[C@H](O)C(C)(C)COP(=O)([O-])OP(=O)([O-])OC[C@H]1O[C@@H](n2cnc3c(N)ncnc32)[C@H](O)[C@@H]1OP(=O)([O-])[O-]
- 2 x NADH [NADH(2−)]: CHEBI:57945; formula C21H27N7O14P2, charge -2; SMILES NC(=O)C1=CN([C@@H]2O[C@H](COP(=O)([O-])OP(=O)([O-])OC[C@H]3O[C@@H](n4cnc5c(N)ncnc54)[C@H](O)[C@@H]3O)[C@@H](O)[C@H]2O)C=CC1
- 2 x H(+) [hydron]: CHEBI:15378; formula H, charge 1; SMILES [H+]
- (7Z)-hexadecen-1-ol [7Z-hexadecen-1-ol]: CHEBI:179363; formula C16H32O, charge 0
- CoA [coenzyme A(4−)]: CHEBI:57287; formula C21H32N7O16P3S, charge -4; SMILES CC(C)(COP(=O)([O-])OP(=O)([O-])OC[C@H]1O[C@@H](n2cnc3c(N)ncnc32)[C@H](O)[C@@H]1OP(=O)([O-])[O-])[C@@H](O)C(=O)NCCC(=O)NCCS
- 2 x NAD(+) [NAD(1−)]: CHEBI:57540; formula C21H26N7O14P2, charge -1; SMILES NC(=O)c1ccc[n+]([C@@H]2O[C@H](COP(=O)([O-])OP(=O)([O-])OC[C@H]3O[C@@H](n4cnc5c(N)ncnc54)[C@H](O)[C@@H]3O)[C@@H](O)[C@H]2O)c1
Status: approved, chemically balanced.

Literature: PMID:20195781

These participants make up RHEA:86779: (7Z)-hexadecenoyl-CoA + 2 NADH + 2 H(+) = (7Z)-hexadecen-1-ol + 2 NAD(+) + CoA
Specific form of: a long-chain fatty acyl-CoA + 2 NADH + 2 H(+) = a long-chain primary fatty alcohol + 2 NAD(+) + CoA (RHEA:84767)
